Relations of Homo sapiens CHIT1 in Recon X, through Pathway Commons
These relations were computed from reaction records, so a cited paper may support only one of the underlying steps.

CHIT1 catalyses a step that precedes the step catalysed by NAGK [PMID 10824116, 11085997]; RENBP [PMID 11085997, 12499362].
CHIT1 controls consumption of chitin [PMID 11085997].
CHIT1 controls production of aldehydo-N-acetyl-D-glucosamine [PMID 11085997].